Dlg4-Kcna1 complex
Organism: Rattus norvegicus
Source: CORUM 5.0

Subunits:
- Dlg4
- Kcna1